Ortholog: BCL2-associated athanogene 4
KEGG ortholog K09558
Symbol: BAG4

Pathways
- TNF signaling pathway (map04668)

Functional classification
- KEGG Orthology (KO) > Brite Hierarchies > Protein families: genetic information processing > Chaperones and folding catalysts
- KEGG Orthology (KO) > Brite Hierarchies > Protein families: genetic information processing > Membrane trafficking
- Chaperones and folding catalysts > Other chaperones and cochaperones > BAG
- Membrane trafficking > Autophagy > Mitophagy > Other mitophagy associated  proteins

Genes in model organisms
- Homo sapiens (human): BAG4
- Mus musculus (house mouse): Bag4
- Rattus norvegicus (rat): Bag4
- Danio rerio (zebrafish): bag4

References
- Annunziata CM et al. BAG-4/SODD and associated antiapoptotic proteins are linked to aggressiveness of epithelial ovarian cancer. Clin Cancer Res 13:6585-92 (2007) doi:10.1158/1078-0432.CCR-07-0327
- Hasson SA et al. High-content genome-wide RNAi screens identify regulators of parkin upstream of mitophagy. Nature 504:291-5 (2013) doi:10.1038/nature12748
